IL15RA: pathway-derived functional interactions
Reactome functional interaction network. Organism: Homo sapiens.

IL15RA is functionally linked, without direction, to [same complex, shared input] GAB2, GRB2, IL15, IL2RB, IL2RG, JAK1, JAK3, SHC1, STAT3.